PDLIM7: pathway-derived functional interactions
Reactome functional interaction network. Organism: Homo sapiens.

- PDLIM7 is acted on by [expression control] EP300, SRF, ZBTB7A.
- PDLIM7 is functionally linked, without direction, to [same complex, shared input] ARTN, ELE1-RET, GDNF, GFRA1, GFRA2, GFRA3, GFRA4, NRTN, PSPN, RET.